# RPL13A (ribosomal protein L13a)

Organism: Homo sapiens
Source: PhosphoSitePlus regulatory sites

Modified sites with a known effect (1):
- S77 phosphorylation: PYHFRAPsRIFWRTV | domain Ribosomal_L13 | function: activity, induced; protein degradation; molecular association, regulation; ubiquitination | process: translation, altered; translation, inhibited | protein binding: GAPDH (induced) | note: essential for GAIT-mediated translational silencing of inflammatory genes; Phosphorylation is required for RPLl3A release from ribosome. GAPDH binds to phosphorylated S77 and prevents degradation. | PMID 18995835; 22771119

Protein type: Ribosomal; Translation
UniProt: P40429
